Reaction: NADH (MNXM10) + 2 H(+) (MNXM1) + O2 (MNXM735438) + 6-hydroxynicotinate (MNXM773) = CO2 (MNXM13) + 2,5-dihydroxypyridine (MNXM888) + NAD(+) (MNXM8) + H2O (WATER)
Mass and charge balanced.
Compounds:
- NADH (MNXM10; chebi:57945), C21H27N7O14P2, charge -2, SMILES NC(=O)C1=CN([C@@H]2O[C@H](COP(=O)([O-])OP(=O)([O-])OC[C@H]3O[C@@H](N4C=NC5=C4N=CN=C5N)[C@H](O)[C@@H]3O)[C@@H](O)[C@H]2O)C=CC1
- H(+) (MNXM1; mnx:PROTON), H, charge 1, SMILES [H+]
- O2 (MNXM735438; chebi:15379), O2, charge 0, SMILES O=O
- 6-hydroxynicotinate (MNXM773; chebi:57664), C6H4NO3, charge -1, SMILES O=C([O-])C1=CC=C(O)N=C1
- CO2 (MNXM13; chebi:16526), CO2, charge 0, SMILES O=C=O
- 2,5-dihydroxypyridine (MNXM888; chebi:16364), C5H5NO2, charge 0, SMILES OC1=CC=C(O)N=C1
- NAD(+) (MNXM8; chebi:57540), C21H26N7O14P2, charge -1, SMILES NC(=O)C1=CC=C[N+]([C@@H]2O[C@H](COP(=O)([O-])OP(=O)([O-])OC[C@H]3O[C@@H](N4C=NC5=C4N=CN=C5N)[C@H](O)[C@@H]3O)[C@@H](O)[C@H]2O)=C1
- H2O (WATER; mnx:WATER), H2O, charge 0, SMILES [H]O[H]

The same reaction in each source database:
- BiGG: CO2 CO2 + H2O H2O + Nicotinamide adenine dinucleotide + 2,5-Dihydroxypyridine = 2 H+ + Nicotinamide adenine dinucleotide - reduced + O2 O2 + 6-Hydroxynicotinate
- KEGG: 6-Hydroxynicotinate + NADH + Oxygen + H+ <=> 2,5-Dihydroxypyridine + NAD+ + CO2 + H2O
- MetaCyc: 6-hydroxynicotinate + NADH + 2 H+ + dioxygen => 2,5-dihydroxypyridine + NAD+ + CO2 + H2O
- Rhea: 6-hydroxynicotinate + NADH + O2 + 2 H(+) = 2,5-dihydroxypyridine + CO2 + NAD(+) + H2O
- ModelSEED: NADH + O2 + 2 H+ + 6-Hydroxynicotinate = H2O + NAD + CO2 + 2,5-Dihydroxypyridine

Names: 6 hydroxynicotinic acid monooxygenase; 6-hydroxynicotinate,NADH:oxygen oxidoreductase (3-hydroxylating, decarboxylating); 6-hydroxynicotinate 3-monooxygenase; 6-hydroxynicotinic acid monooxygenase; 6HNA monooxygenase; HNA-3-monooxygenase; NicC; R08764; RXN-7573.e
EC numbers: 1.14.13.114 (6-hydroxynicotinate 3-monooxygenase)
Source identifiers: BiGG 6HNACMO, KEGG R08764, MetaCyc RXN-7573, Rhea 27333, ModelSEED rxn12746, ModelSEED rxn24314
MetaNetX MNXR95097
